EC 1.14.14.153: indole-2-monooxygenase (BRENDA)
Synonyms: BX2, EC 1.14.13.137
BRENDA pathways: benzoxazinoid glucosides biosynthesis
KEGG pathways: Benzoxazinoid biosynthesis; Biosynthesis of secondary metabolites
MetaCyc pathways: DIBOA-glucoside biosynthesis

Frey, M.; Chomet, P.; Glawischnig, E.; Stettner, C.; Grun, S.; Winklmair, A.; Eisenreich, W.; Bacher, A.; Meeley, R.B.; Briggs, S.P.; Simcox, K.; Gierl, A. Analysis of a chemical plant defense mechanism in grasses (1997), Science, 277, 696-699.
Organisms: Zea mays
Protein: CYP71C4 (Q43257) (hybrid Blizzard)
Substrates and products: indole + [reduced NADPH-hemoprotein reductase] + O2 -> indolin-2-one + [oxidized NADPH-hemoprotein reductase] + H2O
Cofactors: cytochrome P450 (dependent on)
Localisation: microsome
Cloning: expressed in Saccharomyces cerevisiae WAT11 cells
Names used: BX2

Glawischnig, E.; Grün, S.; Frey, M.; Gierl, A. Cytochrome P450 monooxygenases of DIBOA biosynthesis: Specificity and conservation among grasses (1999), Phytochemistry, 50, 925-930.
Organisms: Zea mays
Protein: hybrid Blizzard
Substrates and products: indole + [reduced NADPH-hemoprotein reductase] + O2 -> indolin-2-one + [oxidized NADPH-hemoprotein reductase] + H2O
Cofactors: cytochrome P450
KM: 0.036 mM for indole (native enzyme, in 50 mM potassium phosphate, pH 7.5, at 25°C); 0.038 mM for indole (recombinant enzyme, in 50 mM potassium phosphate, pH 7.5, at 25°C)
Specific activity: 0.00033 µmol/min/mg (recombinant enzyme, using indole as substrate, at pH 7.5 and 25°C)
Localisation: microsome
Cloning: expressed in Saccharomyces cerevisiae strain WAT11 and in Escherichia coli strain BL21 (DE3)
Names used: BX2